Glycolysis / Gluconeogenesis in Gloeocapsopsis dulcis
Subsystem of Moore2023 - Gloeocapsopsis dulcis model  (BioModels MODEL2303050001), a genome-scale metabolic model of Gloeocapsopsis dulcis. It holds 15 reactions.
The model assigns no subsystems; reactions are grouped by the KEGG pathway of their KEGG reaction, so a group may be only a fragment of its pathway.

reaction | equation | compartment | EC | gene rule | PMID
2-Phospho-D-glycerate 2,3-phosphomutase | 2-Phospho-D-glycerate <=> 3-Phosphoglycerate | cytosol | 5.4.2.11, 5.4.2.1, 5.4.2.12 | - | -
ATP:3-phospho-D-glycerate 1-phosphotransferase | ATP + 3-Phosphoglycerate <=> ADP + 1,3-Bisphospho-D-glycerate | cytosol | 2.7.2.3 | - | -
D-Glyceraldehyde-3-phosphate:NAD+ oxidoreductase(phosphorylating) | NAD + Phosphate + Glyceraldehyde3-phosphate <=> NADH + H+ + 1,3-Bisphospho-D-glycerate | cytosol | 1.2.1.59, 1.2.1.12 | - | -
D-Glyceraldehyde-3-phosphate:NADP+ oxidoreductase(phosphorylating) | NADPH + H+ + 1,3-Bisphospho-D-glycerate => NADP + Phosphate + Glyceraldehyde3-phosphate | cytosol | 1.2.1.13, 1.2.1.59 | - | -
D-glyceraldehyde-3-phosphate aldose-ketose-isomerase | Glyceraldehyde3-phosphate <=> Glycerone-phosphate | cytosol | 5.3.1.1 | - | -
beta-D-Glucose 6-phosphate ketol-isomerase | beta-D-Glucose 6-phosphate <=> D-fructose-6-phosphate | cytosol | 5.3.1.9 | - | -
2-phospho-D-glycerate hydro-lyase (phosphoenolpyruvate-forming) | 2-Phospho-D-glycerate <=> H2O + Phosphoenolpyruvate | cytosol | 4.2.1.11 | - | -
ATP:pyruvate 2-O-phosphotransferase | ADP + Phosphoenolpyruvate + H+ => ATP + Pyruvate | cytosol | 2.7.1.40 | - | -
(S)-Lactate:NAD+ oxidoreductase | NADH + Pyruvate + H+ => L-Lactate + NAD | cytosol | 1.1.1.27 | - | -
pyruvate:thiamin diphosphate acetaldehydetransferase (decarboxylating) | Pyruvate + TPP + H+ => CO2 + 2-Hydroxyethyl-ThPP | cytosol | 2.2.1.6, 1.2.4.1, 4.1.1.1 | - | -
2-(alpha-Hydroxyethyl)thiamine diphosphate:lipoamide | Lipoamide + 2-Hydroxyethyl-ThPP => TPP + S-Acetyldihydrolipoamide | cytosol | 1.2.4.1 | - | -
acetyl-CoA:enzyme N6-(dihydrolipoyl)lysine S-acetyltransferase | CoA + S-Acetyldihydrolipoamide => Acetyl-CoA + Dihydrolipoamide | cytosol | 2.3.1.12 | - | -
Ethanol:NAD+ oxidoreductase | NAD + Ethanol <=> NADH + H+ + Acetaldehyde | cytosol | 1.1.1.1, 1.1.1.71 | - | -
Acetaldehyde:NAD+ oxidoreductase | H2O + NAD + Acetaldehyde => NADH + Acetate + 2 H+ | cytosol | 1.2.1.3, 1.2.1.5 | - | -
Acetate:CoA ligase (AMP-forming) | ATP + CoA + Acetate => PPi + AMP + Acetyl-CoA + H+ | cytosol | 6.2.1.1 | - | -